FUS2 (SGD:S000004845)
Organism: Saccharomyces cerevisiae S288C
Type: Gene Ontology causal activity model

Annotated activities:
- FUS2 has no recorded molecular function [GO_REF:0000015]
- FUS2 acts in conjugation with cellular fusion [PMID 22323294]
- FUS2 acts in cytogamy [PMID 3302672]
- FUS2 acts in karyogamy involved in conjugation with cellular fusion [PMID 7559752]
Other statements:
- FUS2 (located in cytoplasm) [PMID 18474625]
- FUS2 (located in mating projection tip) [PMID 7559752]
- FUS2 (located in mitochondrion) [PMID 16823961]
- FUS2 (located in nucleus) [PMID 26928762]